Data on one enzyme class from the literature (BRENDA)
Reaction: (S)-3-quinuclidinol + NADP+ = 3-quinuclidinone + NADPH + H+
Natural substrates and products in Rhodococcus erythropolis: 3-quinuclidinone + NADPH + H+ -> (S)-3-quinuclidinol + NADP+ (stereospecific reduction of 3-quinuclidinone) [Wang 2013]
Substrates and products in Rhodococcus erythropolis: 3-quinuclidinone + NADPH + H+ -> (S)-3-quinuclidinol + NADP+ (stereospecific reduction of 3-quinuclidinone with over 99% enantiomeric excess, effects of concentration of 3-quinuclidinone hydrochloride, overview) [Wang 2013]
Cofactors in Rhodococcus erythropolis: NADPH [Wang 2013]
Source tissue in Rhodococcus erythropolis: strain WY1406 utilizes most of the tested sugars, i.e. D-glucose, glycerol, maltose, sucrose, arabinose, sorbitol, except mannitol, for growth [Wang 2013]
pH optimum in Rhodococcus erythropolis: 7-8 [Wang 2013]
Temperature optimum in Rhodococcus erythropolis: 37 °C [Wang 2013]
Cloning in Rhodococcus erythropolis: phylogenetic tree [Wang 2013]
Application in Rhodococcus erythropolis: synthesis (the enzyme can be used for synthesis of optically pure 3-quinuclidinol. Optically pure 3-quinuclidinol is an important intermediate for the synthesis of various anticholinergic drugs. (S)-3-Quinuclidinol is a very promising chiral building blocks for synthesis of serotonin receptor antagonist drugs and anticholinergic drugs) [Wang 2013]
Natural substrates and products in Rhodococcus erythropolis WY1406: 3-quinuclidinone + NADPH + H+ -> (S)-3-quinuclidinol + NADP+ (stereospecific reduction of 3-quinuclidinone) [Wang 2013]
Substrates and products in Rhodococcus erythropolis WY1406: 3-quinuclidinone + NADPH + H+ -> (S)-3-quinuclidinol + NADP+ (stereospecific reduction of 3-quinuclidinone with over 99% enantiomeric excess, effects of concentration of 3-quinuclidinone hydrochloride, overview) [Wang 2013]

Enzyme: EC 1.1.1.B63: 3-quinuclidinone reductase (NADP+).
Class: Oxidoreductases > Acting on the CH-OH group of donors > With NAD+ or NADP+ as acceptor
Protein in Rhodococcus erythropolis: studied in [Wang 2013]
Protein in Rhodococcus erythropolis WY1406: studied in [Wang 2013]

References:
[Wang 2013] Wang, Y.; Li, J.; Wu, Q.; Zhu, D. Microbial stereospecific reduction of 3-quinuclidinone with newly isolated Nocardia sp. and Rhodococcus erythropolis (2013), J. Mol. Catal. B, 88, 14-19 .